Pathway figure: GB degradation pathway in C
Paper: Role of N,N-Dimethylglycine and Its Catabolism to Sarcosine in Chromohalobacter salexigens DSM 3043. Ting Yang, et al. Appl Environ Microbiol. 2020 Sep;86(17):e01186-20. PMC7440794, F1

Caption: GB degradation pathway in C. salexigens DSM 3043. (1) Glycine betaine monooxygenase encoded by the csal_1004 and csal_1005 genes catalyzes the conversion of GB to DMG. (2) Heterotetrameric sarcosine oxidase encoded by the csal_0998, csal_0999, csal_1000, and csal_1001 genes catalyzes the oxidative N-demethylation of sarcosine to glycine. (3) Serine hydroxymethyltransferase encoded by the csal_2617 gene catalyzes the reversible conversion of glycine to serine. (4) l-Serine ammonia lyase encoded by the csal_0982 gene catalyzes the conversion of l-serine to pyruvate and ammonia. TCA cycle, the tricarboxylic acid cycle or the Krebs cycle. The question mark represents an uncharacterized enzyme catalyzing the conversion of DMG to sarcosine in C. salexigens.
